mir-206
Type: microRNA
Organism: Homo sapiens
Identifier: URS0000389B41_9606

Targets:
1. mir-206 (microRNA) down-regulates the quantity of PAX7 by post transcriptional regulation. PMID 20819939